# Vitamin D3
KEGG compound C05443
Also called: Cholecalciferol; Calciol

Properties
  Formula: C27H44O
  Exact mass: 384.3392
  Mol weight: 384.64

Reactions
  7-Dehydrocholesterol + hn <=> Vitamin D3 (R03311)
  Calcidiol + [Oxidized NADPH---hemoprotein reductase] + H2O <=> Vitamin D3 + [Reduced NADPH---hemoprotein reductase] + Oxygen (R03611, EC 1.14.14.24)
  Vitamin D3 + Oxygen + 2 Reduced ferredoxin + 2 H+ <=> Calcidiol + 2 Oxidized ferredoxin + H2O (R11458, EC 1.14.15.22)

Pathways
  Steroid biosynthesis (map00100)
  Metabolic pathways (map01100)
  Biosynthesis of secondary metabolites (map01110)
  Vitamin digestion and absorption (map04977)
  Rheumatoid arthritis (map05323)

Modules
  Cholecalciferol biosynthesis (M00103)

Classification
  Compounds with biological roles > Vitamins and cofactors > Vitamins > Fat-soluble vitamins
  Lipids > ST  Sterol lipids > ST03 Secosteroids > ST0302 Vitamin D3 and derivatives

Comment
  Same as: D00188

Cross-references
  CAS: 67-97-0
  PubChem: 7805
  LIPIDMAPS: LMST03020001
  KNApSAcK: C00041217
  NIKKAJI: J2.367A
